Pathway: thiamine diphosphate biosynthesis
Organism: Nitrobacter hamburgensis (strain DSM 10229 / NCIMB 13809 / X14)

Class: Cofactor biosynthesis

Member: Phosphomethylpyrimidine synthase, gene thiC (Nham_2896), UniProt Q1QJD3, EC 4.1.99.17
  5-amino-1-(5-phospho-beta-D-ribosyl)imidazole + S-adenosyl-L-methionine = 4-amino-2-methyl-5-(phosphooxymethyl)pyrimidine + CO + 5'-deoxyadenosine + formate + L-methionine + 3 H(+) [RHEA:24840]
  Cofactors: [4Fe-4S] cluster
  Evidence for the pathway: by sequence model
Member: Thiazole synthase, gene thiG (Nham_2893), UniProt Q1QJD6, EC 2.8.1.10
  [ThiS sulfur-carrier protein]-C-terminal-Gly-aminoethanethioate + 2-iminoacetate + 1-deoxy-D-xylulose 5-phosphate = [ThiS sulfur-carrier protein]-C-terminal Gly-Gly + 2-[(2R,5Z)-2-carboxy-4-methylthiazol-5(2H)-ylidene]ethyl phosphate + 2 H2O + H(+) [RHEA:26297]
  Location: Cytoplasm
  Evidence for the pathway: by sequence model
